Organism: Mus musculus

Ligands in cell-cell communication lists:
- Bpi (Bactericidal permeability-increasing protein): listed by LIANA mouse consensus
- Igsf10 (Immunoglobulin superfamily member 10): listed by LIANA mouse consensus

Receptor: Slamf9
Protein name: SLAM family member 9